Relations of Homo sapiens UBB in Comparative Toxicogenomics Database, through Pathway Commons
This database curates links between chemicals and genes. Its gene-to-gene pairs are inferred by rule, often only because both genes are linked to the same chemical, so the cited papers may not show a direct effect.

UBB controls expression of FIS1.
UBB has its expression controlled by RGS2 [PMID 34170685].
UBB has its state changed by AQP7 [PMID 11972053, 32406909]; AQP9 [PMID 11972053, 19341753, 32406909]; AS3MT [PMID 28537708, 32406909]; CTSL [PMID 23968587, 32406909]; GSTO1 [PMID 16930657, 32406909]; PNP [PMID 12928150, 19248796, 32406909]; SLCO1B1 [PMID 16479312, 32406909].
UBB is affected by 17beta-estradiol [PMID 11179685, 20106945, 23019147]; 2,3,7,8-tetrachlorodibenzodioxine [PMID 11179685]; 3,3'-diindolylmethane [PMID 11179685]; FR900359 [PMID 37730182]; Licochalcone B [PMID 33647349]; N(alpha)-methyl-L-tryptophan [PMID 31054353]; N-benzyloxycarbonyl-L-leucyl-L-leucyl-L-leucinal [PMID 20164189]; acrylamide [PMID 32763439]; antimycin A [PMID 33512557]; aristolochic acid A [PMID 33212167]; arsenite(3-) [PMID 32406909]; azaspiracid [PMID 28939011]; benzo[a]pyrene [PMID 27901495]; bisphenol A [PMID 15223131, 25181051, 33243503, 34947998]; cadmium atom [PMID 23369406]; cadmium dichloride [PMID 26558471]; cadmium sulfate [PMID 12064557, 14676411, 21783983]; cannabidiol [PMID 28025562, 31801206]; chloropicrin [PMID 26352163]; cisplatin [PMID 20540955]; cobalt dichloride [PMID 17553155, 19320972]; copper(II) sulfate [PMID 19549813]; cyclosporin A [PMID 20106945]; dinophysistoxin 1 [PMID 28939011]; diuron [PMID 35967413].
UBB is affected by doxorubicin [PMID 29803840]; enzalutamide [PMID 30940724]; gallic acid [PMID 34408198]; menadione [PMID 20044591]; methylisothiazolinone [PMID 31629900]; ochratoxin A [PMID 26314263]; paracetamol [PMID 26690555, 33387578]; paraquat [PMID 26409479]; pyrimidifen [PMID 33512557]; rotenone [PMID 33512557]; silicon dioxide [PMID 25351596]; sunitinib [PMID 31533062]; tebufenpyrad [PMID 33512557]; thifluzamide [PMID 33512557].
UBB is in a complex with G3BP1.